Caption: The committed step of Taxol (paclitaxel) biosynthesis is catalyzed by taxa-4(5),11(12)-diene synthase (TS), a diterpene cyclase responsible for transforming the ubiquitous isoprenoid intermediate geranylgeranyl diphosphate (GGPP) to the parent olefin with a taxane skeleton. Taxadiene is then functionalized by a series of eight CYP-mediated oxygenations, three CoA-dependent acylations, and several other transformations en route to baccatin III, to which the side chain at C13 is appended to afford final product Taxol. Besides Taxol, Taxus species produce about 400 different taxoids, all of which are based upon the unique taxane skeleton. Xylosyltransferases (XYLTs) catalyze the addition of xylosyl group to 10-deacetylpaclitaxel (10-DAT), 10-deacetylcephalomannine (10-DAC), and other 10-deacetyl taxoids transformed from 10-deacetyl baccatin III (10-DAB). These taxoid metabolites may represent defense compounds, and they also constitute significant side-routes that divert pathway flux away from Taxol to decrease production yields of the target drug.
Paper: The First Insight into the Tissue Specific Taxus Transcriptome via Illumina Second Generation Sequencing. Da Cheng Hao, et al. PLoS One. 2011;6(6):e21220. PMC3120849, F9
Pathway figure: The First Insight into the Tissue Specific Taxus Transcriptome via Illumina Second Generation Sequencing
